# NEDD4L
Organism: Homo sapiens

Complexes listed under this subunit:
NEDD4L x2 [PDB; PDB:2mpt]
SMAD7, NEDD4L [PDB; PDB:2lty]
AMOT x3, NEDD4L x3 [PDB; PDB:7lp3, PDB:7lp2]
NDFIP1-NEDD4L-SLC11A2 complex: SLC11A2, NEDD4L, NDFIP1 [CORUM; PMID 19706893]